Reaction: S-Adenosyl-L-methionine + 3,4-Dihydroxy-trans-cinnamate <-> S-Adenosyl-L-homocysteine + Ferulate (SABIO-RK)